Organism: Homo sapiens
Source: HPA subcellular, main location

Members (2):
RNF39, ZFP90

Category: Centrosome;Plasma membrane;Vesicles